One subsystem of Curated model of A. baumannii ATCC 19606 (BioModels MODEL2406250008), a genome-scale metabolic model of Acinetobacter baumannii ATCC 19606 = CIP 70.34 = JCM 6841: 1 reaction and 24 genes.

1. oxidation of hexadecanoic acid, EC 6.2.1.3, 1.3.99.-, 1.3.99.3, 1.3.99.13, 4.2.1.17, 1.1.1.35, 2.3.1.16, 2.3.1.9, 1.3.99.7
   Hexadecanoic acid + 8 CoA + 7 FAD + 7 NAD+ + ATP -> 8 Acetyl-CoA + 7 FADH2 + 7 NADH + AMP + Diphosphate  (cytoplasm)
   Genes: PROKKA_00477 and (PROKKA_03590 or PROKKA_02492 or PROKKA_00821) and PROKKA_02218 and (PROKKA_03336 or PROKKA_00914) and (PROKKA_02348 or PROKKA_01590 or PROKKA_03335) and (PROKKA_00996 or PROKKA_00568 or PROKKA_03338 or PROKKA_03672 or PROKKA_03728 or PROKKA_03089 or PROKKA_01638 or PROKKA_02023 or PROKKA_03742 or PROKKA_03721 or PROKKA_03671 or PROKKA_00204 or PROKKA_00821 or PROKKA_00997) and PROKKA_00822

Subsystem: Fatty acid metabolism (hexadecanoic acid